Reaction: O2 + Quinoline-3,4-diol <-> Carbon monoxide + Formylanthranilate (SABIO-RK)
KEGG Reaction: R04915